A compound

Properties
* Formula: C22H34N5O15P
* Exact mass: 639.1789
* Mol weight: 639.50

Reactions
* CTP + N,N'-Diacetyllegionaminate <=> this compound + Diphosphate (R10182, EC 2.7.7.82)

Pathways
* O-Antigen nucleotide sugar biosynthesis (map00541)
* Metabolic pathways (map01100)
* Biosynthesis of nucleotide sugars (map01250)

Modules
* CMP-Leg5Ac7Ac biosynthesis, UDP-BacNAc4NAc => this compound (M01011)

Classification
* Nucleotide sugars [br08020.html] > Monosaccharides vs nucleotides

Name of this compound: CMP-N,N'-diacetyllegionaminate
KEGG compound C20419
Also called: CMP-Leg5Ac7Ac

Cross-references
* PubChem: 163312156
